INSYN2A (Homo sapiens): relations recorded in Comparative Toxicogenomics Database
Pathway Commons computed the links between genes from records about chemicals. Many just mean that two genes share a chemical or a treatment in the cited papers.

INSYN2A has its expression controlled by PPARA [PMID 19710929].
INSYN2A is affected by 17beta-estradiol [PMID 31614463]; 4,4'-sulfonyldiphenol [PMID 27685785]; N(alpha)-methyl-L-tryptophan [PMID 31054353]; Resveratrol [PMID 23557933]; acrylamide [PMID 32763439]; benzo[a]pyrene [PMID 27901495]; cisplatin [PMID 27392435]; diallyl disulfide [PMID 36758788]; doxorubicin [PMID 30031762]; pirinixic acid [PMID 19710929]; propanal [PMID 26079696]; temozolomide [PMID 31758290]; valproic acid [PMID 29154799].